Pathway figure: Link between U2AF1 and NFKB signalling in MDS and AML
Paper: U2AF1 in various neoplastic diseases and relevant targeted therapies for malignant cancers with complex mutations (Review). Qing Nian, et al. Oncol Rep. 2024 Jan;51(1). PMC10688450, F4
Possible Homo sapiens genes, matched automatically to the figure's text: IRAK4, U2AF1, SRSF2, SF3B1, CASP8, MAP3K7, MYD88

Caption: Link between U2AF1 and NF-κB signalling in MDS and AML. The isoform IRAK4 encodes the proteins IRAK4L and MyD88, which activate the NF-κB signalling pathway. In MDS/AML, a mutant U2AF1 splicing factor mediates the expression of IRAK4, and the inactivation of IRAK4 suppresses leukaemia cell proliferation. Moreover, mutations in the splicing genes SF3B1 and SRSF2 lead to aberrant regulation of MAP3K7 and CASP8, affecting NF-κB signalling expression. U2AF1, U2 small nuclear RNA auxiliary factor 1; MDS, myelodysplastic syndrome; AML, acute myeloid leukaemia
